NMRK2 (Homo sapiens): relations recorded in Comparative Toxicogenomics Database
This database curates links between chemicals and genes. Its gene-to-gene pairs are inferred by rule, often only because both genes are linked to the same chemical, so the cited papers may not show a direct effect.

NMRK2 has its expression controlled by NOG [PMID 27188386].
NMRK2 is affected by 5-aza-2'-deoxycytidine [PMID 23300844]; Licochalcone B [PMID 33647349]; benzo[a]pyrene [PMID 27901495]; beta-naphthoflavone [PMID 32858204]; bisphenol A [PMID 31601247]; cisplatin [PMID 23300844]; copper(II) sulfate [PMID 19549813]; cyclosporin A [PMID 27989131]; dorsomorphin [PMID 27188386]; doxorubicin [PMID 29803840, 30031762]; entinostat [PMID 26272509, 27188386]; folic acid [PMID 21867686]; fulvestrant [PMID 31601247]; pioglitazone [PMID 30031879]; sunitinib [PMID 31533062]; triclosan [PMID 30510588]; valproic acid [PMID 25979313].